RNASE2
Type: protein
Organism: Homo sapiens
Identifier: P10153
Protein name: Non-secretory ribonuclease

Curated causal relations that act on it:
1. EPX (Eosinophil peroxidase) up-regulates the activity of RNASE2 by post translational modification.
  Evidence (PMID 18694936; Homo sapiens, eosinophil): Human eosinophils are bone marrow-derived, non-dividing granulocytes of the innate immune system, which store the highly cationic proteins eosinophil peroxidase (EPO), major basic protein (MBP), eosinophil-derived neurotoxin (EDN), and eosinophil cationic protein (ECP) in secondary granules. we demonstrated that Tyr nitration of the eosinophil granule proteins is exclusively mediated by EPO, in the presence of functional NADPH oxidase and minute amounts of NOx. EPO appears to nitrate itself via an autocatalytic mechanism.